Pathway figure: Toll-like receptors and toll-like receptor-targeted immunotherapy against glioma
Paper: Toll-like receptors and toll-like receptor-targeted immunotherapy against glioma. Yang Xun, et al. J Hematol Oncol. 2021;14:176. PMC8555307, F4
Text mining of the figure suggests these Homo sapiens genes: TLR3, TRAF3, IRF3, TLR8, TLR7, TLR9, MYD88, IRAK4, TRAF6, IRF7, TLR1, TLR2, TLR6, TIRAP, TAB2, TAB1, TLR5, TLR10, IRF5, FADD, TLR4
Text mining of the figure suggests these Mus musculus genes: Tlr3, Traf3, Tbk1, Irf3, Tlr8, Tlr7, Tlr9, Myd88, Irak4, Traf6, Irf7, Tlr1, Tlr2, Tlr6, Tirap, Tab2, Tab1, Tlr5, Irf5, Fadd, Tlr4

Caption: The TLR signaling pathways. TLRs are located on either plasma membrane or endosomal membranes where they detect PAMPs or DAMPs. TLRs trigger two main pathways: the MyD88-dependent and MyD88-independent pathways. The MyD88-dependent pathway is initiated after surface (TLR1/2, TLR2/6, TLR4, and TLR5) or intracellular TLRs (TLR7, TLR8, and TLR9) binding to corresponding ligands. Recruitment of MyD88 to the TIR domain of TLRs induces myddosome formation which involves MyD88, IRAK, and TRAF6. IRAK and TRAF6 stimulate TAK1 to activate IKKγ complex, which further releases NF-κB into the nucleus. The activated TAK1 also promotes MAPK activation which in turn stimulates AP-1 nucleus translocation. Both routes support proinflammatory cytokine transcription. In parallel, the myddosome also initiates IRF5 and IRF7 production to induce type I IFN gene expression. The MyD88-independent pathway is activated by TLR3 and TLR4. The TIR domain of TLRs recruits TRIF to form a complex containing TRAF3, TBK1, and IKK, which promotes nucleus translocation of IRF3, or initiation of a late phase NF-κB via interaction with RIP1 and subsequent TRAF6 activation. Both signaling stimulates the production of type I IFNs. The detailed signaling pathway is described in the text
